Subunit: ERCC4
Organism: Homo sapiens

Complexes listed under this subunit:
ERCC4 x2 [PDB; PDB:2aq0, PDB:2kn7]
ERCC1, DCLRE1A, ERCC4 [KEGG-MEDICUS]
RAD52-ERCC4-ERCC1 complex: ERCC1, RAD52, ERCC4 [CORUM, Compleat; PMID 14734547]
ERCC4/ERCC1: ERCC1, ERCC4 [Compleat, ComplexPortal, Havugimana2012, KEGG-MEDICUS, PDB, SIGNOR, SPIKE; PMID 9525876, 16338413, 16076955, 23623389, 14755292, 22547097; PDB:2mut, PDB:6sxa, PDB:2a1j, PDB:1z00, PDB:6sxb]